Organism: Mus musculus
Source: CORUM 5.0

Subunits:
- Ankrd54
- Hcls1
- Lyn

Complex: Hcls1-Liar-Lyn complex